Overexpression of rasl11b leads to Decrease, Cell proliferation
Key event relationship 2404, AOP-Wiki
Upstream event: Overexpression of rasl11b
Downstream event: Decrease, Cell proliferation

Taxa (evidence): zebrafish (high)
Life stages: Larvae (high)
Sex: Unspecific (high)

Part of:
- Inhibition of Fyna leading to increased mortality via decreased eye size (Microphthalmos) (AOP 399)

Description:
Ras proteins are well known to be involved in the mitogen-activated protein kinase (MAPK) pathway, therefore, it is hypothesized that Rasl11b acts as a negative regulator of MAPK by outcompeting Ras for its effectors such as Raf, leading to decreases in retinal progenitor cells (RPCs) proliferation seen in morphant embryos (Emerson et al., 2017).

Weight of evidence:
Rasl11b is a member of the small GTPase protein family with a high degree of similarity to RAS proteins (Stolle et al., 2007). Orthologous to human RASL11B (RAS like family 11 member B) (ZFIN Gene: Rasl11b, n.d.). The Rasl11b protein is highly conserved among vertebrates, sharing on average 94% homology with its mammalian orthologues (Pézeron et al., 2008).

Biological plausibility:
It is hypothesized that Rasl11b acts as a negative regulator of MAPK by outcompeting Ras for its effectors such as Raf. After the overexpression of rasl11b, G0/G1 phase cell cycle arrest is induced and the proliferation of RPCs is inhibited (Emerson et al., 2017; He et al., 2018).
-
To determine if increased rasl11b expression contributes to decreased proliferation of RPCs, single-cell zebrafish embryos were injected with full-length rasl11b mRNA. Proliferation (pHH3) was visualized in the early eye field (rx3:GFP) of 18 somite embryos injected with 200 pg or 400 pg rasl11b mRNA. Overexpression of rasl11b resulted in decreased RPC proliferation in a dose-dependent manner. At 48 hpf, overexpression of rasl11b resulted in smaller eyes. (Emerson et al., 2017) show that rasl11b is negatively regulated downstream of Sema6a/Plxna2 signaling and when overexpressed, decreases RPC proliferation and eye size.
-
(Emerson et al., 2017) confirmed through morpholino knockdown, that Sema6a/Plxna2 signaling regulates proliferation and cohesive migration of RPCs in developing optic vesicles in zebrafish. Initial characterization of one gene, rasl11b, uncovered its contributing role to the proliferation of RPCs, providing insight into the mechanisms that control this key developmental process.

Empirical evidence:
No data.

Uncertainties and inconsistencies:
No data.

Known modulating factors:
No data.

Quantitative understanding:
No data.

Response-response relationship:
No data.

Time scale:
No data.

Feedback loops:
No data.

Taxonomic applicability:
The relationships described herein have been primarily established in zebrafish models (Emerson et al., 2017). Evidence is also provided for humans (He et al., 2018). Because rasl11b protein is highly conserved among vertebrates, sharing on average 94% homology with its mammalian orthologues this KE relationship could be translated to other vertebrates and mammals.

References:
Emerson, S. E., St. Clair, R. M., Waldron, A. L., Bruno, S. R., Duong, A., Driscoll, H. E., Ballif, B. A., McFarlane, S., & Ebert, A. M. (2017a). Identification of target genes downstream of semaphorin6A/PlexinA2 signaling in zebrafish. Developmental Dynamics, 246(7), 539–549. https://doi.org/10.1002/dvdy.24512
He, H., Dai, J., Zhuo, R., Zhao, J., Wang, H., Sun, F., Zhu, Y., & Xu, D. (2018). Study on the mechanism behind lncRNA MEG3 affecting clear cell renal cell carcinoma by regulating miR-7/RASL11B signaling. Journal of Cellular Physiology, 233(12), 9503–9515. https://doi.org/10.1002/jcp.26849
Pézeron, G., Lambert, G., Dickmeis, T., Strä Hle, U., Dé, F., Rosa, R. M., & Mourrain, P. (2008). Rasl11b Knock Down in Zebrafish Suppresses One-Eyed-Pinhead Mutant Phenotype. PLoS ONE. https://doi.org/10.1371/journal.pone.0001434
Stolle, K., Schnoor, M., Fuellen, G., Spitzer, M., Cullen, P., & Lorkowski, S. (2007). Cloning, genomic organization, and tissue-specific expression of the RASL11B gene. Biochimica et Biophysica Acta - Gene Structure and Expression, 1769(7–8), 514–524. https://doi.org/10.1016/j.bbaexp.2007.05.005
ZFIN Gene: rasl11b. (n.d.). Retrieved March 19, 2021, from http://zfin.org/ZDB-GENE-040426-793